Organism: Arabidopsis thaliana
Cofactors: FAD
EC: 1.8.3.6

Reactions catalysed:
Farnesylcysteine + Oxygen + Water => 2-trans,6-trans-Farnesal + L-Cysteine + Hydrogen peroxide

Function:
Involved in the degradation of prenylcysteine. Cleaves specifically the thioether bond of S-farnesyl-L-cysteine and has no activity with S-geranylgeranyl-L-cysteine. Recognizes also N-acetyl-farnesylcysteine and may have a role in deprenylation of farnesylated proteins.

Enzyme or complex: Farnesylcysteine lyase (FLCY, UniProt P57681)